Target: PPIL4
Organism: Homo sapiens
Identifier: Q8WUA2
Protein name: Peptidyl-prolyl cis-trans isomerase-like 4

Regulation collected from pathway and interaction resources:
AR (Androgen receptor) regulates transcription of PPIL4 [HTRIdb; PMID 20610535]
FOXP3 (Forkhead box protein P3) regulates transcription of PPIL4 [HTRIdb; PMID 20554955]
Binding partners, no direction known: SMAD5 [HPRD, SPIKE; PMID 15231748, 16189514]

Intercellular roles and location: intracellular